CPD-5162 (cpd24556) in ModelSEED biochemistry

formula C114H188N2O32P2, charge -2, mass 2160.0; SMILES CC(=O)N[C@H]1[C@H](O[C@H]2[C@H](O)[C@@H](NC(C)=O)[C@@H](OP(=O)([O-])OP(=O)([O-])OCCC(C)CC/C=C(/C)CC/C=C(/C)CC/C=C(/C)CC/C=C(/C)CC/C=C(/C)CC/C=C(/C)CC/C=C(/C)CC/C=C(/C)CC/C=C(/C)CC/C=C(/C)CC/C=C(/C)CC/C=C(/C)CC/C=C(\C)CC/C=C(\C)CCC=C(C)C)O[C@@H]2CO)O[C@H](CO)[C@@H](O[C@@H]2O[C@H](CO[C@H]3O[C@H](CO)[C@@H](O)[C@H](O)[C@@H]3O)[C@@H](O)[C@H](O[C@H]3O[C@H](CO)[C@@H](O)[C@H](O)[C@@H]3O)[C@@H]2O)[C@@H]1O; InChIKey BKUXVZCTYBVOAV-WPBMQZSPSA-L

Synonyms: a (mannosyl)3-(N-acetylglucosaminyl)2-diphosphodolichol; alpha-D-Man-(1->3)-[alpha-D-Man-(1->6)]-alpha-D-Man-(1->4)-beta-D-GlcNAc-(1->4)-alpha-D-GlcNAc-diphosphodolichol; alpha-D-mannosyl-(1->3)-[alpha-D-mannosyl-(1->6)]-alpha-D-mannosyl-(1->4)-N-acetyl-beta-D-glucosaminyl-(1->4)-N-acetyl-alpha-D-glucosaminyl-diphosphodolichol

MetaCyc CPD-5162

Formed in:
- GDP-mannose + CPD-5161 <=> GDP + H+ + CPD-5162 (rxn24083, EC 2.4.1.257)
Consumed in:
- 2 GDP-mannose + CPD-5162 <=> 2 GDP + 2 H+ + CPD-5164 (rxn24085, EC 2.4.1.131)
- GDP-mannose + CPD-5162 <=> GDP + H+ + CPD-5163 (rxn30856)